Caption: Comparison of mGluR-related signaling pathways activation in successful cognitive aging, Fragile X syndrome, and Alzheimer’s disease. Activation of group 1 mGluR mediates Ca+2 release from intracellular stores and protein translation through the activation of several kinases including ERK and mTOR. Once translated, FMRP proteins act as a negative regulator of protein synthesis and reduce LTD-related proteins levels and IEG expression. A good balance of these mechanisms leads to memory formation in the aged brain. Excessive mGluR-LTD has been linked to the Fragile X syndrome. While ERK activation is enhanced, protein synthesis related to the mTOR pathway is lost. Moreover, mGluR5 is associated more with Homer 1a stimulating agonist-independent signaling pathways. Without FMRP to decrease the protein translation, LTD-related proteins are overexpressed and memory is impaired. Excessive mGluR-LTD has also been reported in Alzheimer’s disease. Aβ oligomers clusters mGluRs on the plasma membrane promoting Ca2+signaling and release from intracellular stores. Stimulation of group 1 mGluR also increases APP translation. FMRP can bind to APP possibly altering the protein synthesis negative control and creating memory deficits.
Paper: Group 1 Metabotropic Glutamate Receptor Function and Its Regulation of Learning and Memory in the Aging Brain. Caroline Ménard, et al. Front Pharmacol. 2012;3:182. PMC3469824, F3
Pathway figure: Comparison of mGluR-related signaling pathways activation in successful cognitive aging, Fragile X syndrome, and Alzheimer’s disease
